Organism: Escherichia coli K-12 MG1655
Source: sRNATarBase 3

Repressed targets (13):
- sodA, superoxide dismutase (Mn): mRNA target, target positions -19..16; sRNA positions 11..47
- sodB, superoxide dismutase (Fe): mRNA target, target positions -30..4; sRNA positions 40..74
- metE, cobalamin-independent homocysteine transmethylase: mRNA target, target positions -18..13; sRNA positions 37..67
- cydD, heme ABC transporter subunit CydD: mRNA target
- folX, dihydroneopterin triphosphate 2'-epimerase: mRNA target, target positions -7..-2, -24..-9; sRNA positions 1..6, 35..52
- gpmA, 2,3-bisphosphoglycerate-dependent phosphoglycerate mutase: mRNA target, target positions -13..4; sRNA positions 38..57
- folE, GTP cyclohydrolase 1: mRNA target, target positions -21..-9; sRNA positions 1..12
- maeA, malate dehydrogenase (oxaloacetate-decarboxylating): mRNA target, target positions -21..10; sRNA positions 31..65
- iscR, DNA-binding transcriptional dual regulator IscR: mRNA target, target positions -10..1, 15..30, 38..64; sRNA positions 44..54, 27..42, 2..26
- marA, DNA-binding transcriptional dual regulator MarA: mRNA target, target positions -18..39; sRNA positions 1..62
- nagZ, beta-N-acetylglucosaminidase: mRNA target
- sdhA, succinate:quinone oxidoreductase, FAD binding protein: mRNA target
- yobA, copper-binding protein: mRNA target

Small RNA: fnrS
Regulator gene: ncRNA
